Drug: Sodium sulfate S 35 (USAN)
KEGG drug D05878

## Properties
- Formula: SO4. 2Na
- Exact mass: 144.9282
- Mol weight: 142.0421

## Efficacy
- Radioactive agent

## Classification
- Risk category of Japanese OTC drugs > Third-class OTC drugs > Inorganic and organic chemicals > Sodium sulfate S 35

## Cross-references
- CAS: 14262-80-7
- PubChem: 47207539
- LigandBox: D05878
